A pathway curated in 36 organisms.

Sub-pathway: 5,10-methenyl-5,6,7,8-tetrahydromethanopterin from CO(2)
Step 1 of 3:
- Tungsten-containing formylmethanofuran dehydrogenase 2 subunit C (EC 1.2.7.12), 6 proteins: N-formylmethanofuran + 2 oxidized [2Fe-2S]-[ferredoxin] + H2O = methanofuran + 2 reduced [2Fe-2S]-[ferredoxin] + CO2 + H(+)
- Molybdenum-containing formylmethanofuran dehydrogenase 1 subunit C (EC 1.2.7.12), 4 proteins: N-formylmethanofuran + 2 oxidized [2Fe-2S]-[ferredoxin] + H2O = methanofuran + 2 reduced [2Fe-2S]-[ferredoxin] + CO2 + H(+)
- Tungsten-containing formylmethanofuran dehydrogenase 2 subunit B (EC 1.2.7.12), 2 proteins: N-formylmethanofuran + 2 oxidized [2Fe-2S]-[ferredoxin] + H2O = methanofuran + 2 reduced [2Fe-2S]-[ferredoxin] + CO2 + H(+)
- Tungsten-containing formylmethanofuran dehydrogenase 2 subunit G (EC 1.2.7.12), 1 protein: N-formylmethanofuran + 2 oxidized [2Fe-2S]-[ferredoxin] + H2O = methanofuran + 2 reduced [2Fe-2S]-[ferredoxin] + CO2 + H(+)
Step 2 of 3:
- Formylmethanofuran--tetrahydromethanopterin formyltransferase (EC 2.3.1.101), 8 proteins: N-formylmethanofuran + 5,6,7,8-tetrahydromethanopterin + H(+) = N(5)-formyl-5,6,7,8-tetrahydromethanopterin + methanofuran
Step 3 of 3:
- Methenyltetrahydromethanopterin cyclohydrolase (EC 3.5.4.27), 19 proteins: 5,10-methenyl-5,6,7,8-tetrahydromethanopterin + H2O = N(5)-formyl-5,6,7,8-tetrahydromethanopterin + H(+)

Sub-pathway: 5,10-methylene-5,6,7,8-tetrahydromethanopterin from 5,10-methenyl-5,6,7,8-tetrahydromethanopterin (coenzyme F420 route)
Step 1 of 1:
- F420-dependent methylenetetrahydromethanopterin dehydrogenase (EC 1.5.98.1), 17 proteins: 5,10-methylenetetrahydromethanopterin + oxidized coenzyme F420-(gamma-L-Glu)(n) + 2 H(+) = 5,10-methenyl-5,6,7,8-tetrahydromethanopterin + reduced coenzyme F420-(gamma-L-Glu)(n)

Sub-pathway: 5,10-methylene-5,6,7,8-tetrahydromethanopterin from 5,10-methenyl-5,6,7,8-tetrahydromethanopterin (hydrogen route)
Step 1 of 1:
- 5,10-methenyltetrahydromethanopterin hydrogenase (EC 1.12.98.2), 13 proteins: 5,10-methenyl-5,6,7,8-tetrahydromethanopterin + H2 = 5,10-methylenetetrahydromethanopterin + H(+)

Sub-pathway: methyl-coenzyme M from 5,10-methylene-5,6,7,8-tetrahydromethanopterin
Step 1 of 2:
- 5,10-methylenetetrahydromethanopterin reductase (EC 1.5.98.2), 8 proteins: 5-methyl-5,6,7,8-tetrahydromethanopterin + oxidized coenzyme F420-(gamma-L-Glu)(n) + H(+) = 5,10-methylenetetrahydromethanopterin + reduced coenzyme F420-(gamma-L-Glu)(n)
Step 2 of 2:
- Tetrahydromethanopterin S-methyltransferase subunit A (EC 7.2.1.4), 14 proteins: 5-methyl-5,6,7,8-tetrahydromethanopterin + coenzyme M + 2 Na(+)(in) = 5,6,7,8-tetrahydromethanopterin + methyl-coenzyme M + 2 Na(+)(out)
- Tetrahydromethanopterin S-methyltransferase subunit E (EC 7.2.1.4), 14 proteins: 5-methyl-5,6,7,8-tetrahydromethanopterin + coenzyme M + 2 Na(+)(in) = 5,6,7,8-tetrahydromethanopterin + methyl-coenzyme M + 2 Na(+)(out)
- Tetrahydromethanopterin S-methyltransferase subunit B (EC 7.2.1.4), 12 proteins: 5-methyl-5,6,7,8-tetrahydromethanopterin + coenzyme M + 2 Na(+)(in) = 5,6,7,8-tetrahydromethanopterin + methyl-coenzyme M + 2 Na(+)(out)
- Tetrahydromethanopterin S-methyltransferase subunit C (EC 7.2.1.4), 11 proteins: 5-methyl-5,6,7,8-tetrahydromethanopterin + coenzyme M + 2 Na(+)(in) = 5,6,7,8-tetrahydromethanopterin + methyl-coenzyme M + 2 Na(+)(out)
- Tetrahydromethanopterin S-methyltransferase subunit H (EC 7.2.1.4), 11 proteins: 5-methyl-5,6,7,8-tetrahydromethanopterin + coenzyme M + 2 Na(+)(in) = 5,6,7,8-tetrahydromethanopterin + methyl-coenzyme M + 2 Na(+)(out)
- Tetrahydromethanopterin S-methyltransferase subunit D (EC 7.2.1.4), 8 proteins: 5-methyl-5,6,7,8-tetrahydromethanopterin + coenzyme M + 2 Na(+)(in) = 5,6,7,8-tetrahydromethanopterin + methyl-coenzyme M + 2 Na(+)(out)
- Tetrahydromethanopterin S-methyltransferase subunit G (EC 7.2.1.4), 8 proteins: 5-methyl-5,6,7,8-tetrahydromethanopterin + coenzyme M + 2 Na(+)(in) = 5,6,7,8-tetrahydromethanopterin + methyl-coenzyme M + 2 Na(+)(out)
- Tetrahydromethanopterin S-methyltransferase subunit F (EC 7.2.1.4), 7 proteins: 5-methyl-5,6,7,8-tetrahydromethanopterin + coenzyme M + 2 Na(+)(in) = 5,6,7,8-tetrahydromethanopterin + methyl-coenzyme M + 2 Na(+)(out)
- Tetrahydromethanopterin S-methyltransferase subunit A 1 (EC 7.2.1.4), 3 proteins: 5-methyl-5,6,7,8-tetrahydromethanopterin + coenzyme M + 2 Na(+)(in) = 5,6,7,8-tetrahydromethanopterin + methyl-coenzyme M + 2 Na(+)(out)
- Tetrahydromethanopterin S-methyltransferase subunit A 2 (EC 7.2.1.4), 3 proteins: 5-methyl-5,6,7,8-tetrahydromethanopterin + coenzyme M + 2 Na(+)(in) = 5,6,7,8-tetrahydromethanopterin + methyl-coenzyme M + 2 Na(+)(out)

Pathway: methanogenesis from CO(2) (one-carbon metabolism).
